# DSG2 mutation
KEGG variant 1829v1, Homo sapiens
Type: Loss of function
Gene: DSG2  desmoglein-2 preproprotein

Variations
- mutations; OmimVar: 125671

Networks
- Cytoskeleton in muscle cells (nt06539)
- Cornified envelope formation (nt06545)
- Cadherin signaling (nt06549)

Diseases
- Arrhythmogenic right ventricular cardiomyopathy (H00293)
- Dilated cardiomyopathy (H00294)

References
- Awad MM et al. DSG2 mutations contribute to arrhythmogenic right ventricular dysplasia/cardiomyopathy. Am J Hum Genet 79:136-42 (2006) PMID:16773573
